unc-65 (WB:WBGene00006799)
Organism: Caenorhabditis elegans
Type: Gene Ontology causal activity model

Annotated activities:
- WBGene00006799 acts causally upstream of or within synaptic transmission, cholinergic [mutant phenotype: PMID 7498734]